MNXR135988: Phosphatidylserine syntase (n-C16:1)

Reaction: CMP (MNXM1103302) + phosphatidylserine dihexadec-9-enoyl (MNXM92576) = CDP-1,2-dihexadec-9-enoylglycerol (MNXM736318) + L-serine (MNXM737787)
Not balanced or not checked.
EC numbers: 2.7.8.8 (CDP-diacylglycerol--serine O-phosphatidyltransferase)

The same reaction in each source database:
- ModelSEED rxn09209 (Phosphatidylserine syntase (n-C16:1); PSSA161): L-Serine + CDP-1,2-dihexadec-9-enoylglycerol = CMP + 2 H+ + phosphatidylserine dihexadec-9-enoyl
